iCstrKCNa01FB23 (BioModels MODEL2304270005): Pentose phosphate pathway
Organism: Corynebacterium striatum
6 reactions and 6 genes.

reaction | equation | compartment | EC | gene rule | PMID
Deoxyribose-phosphate aldolase | 2-Deoxy-D-ribose 5-phosphate => Acetaldehyde + Glyceraldehyde 3-phosphate | cytosol | 4.1.2.4 | WP_086892180 | -
Glycerate kinase | ATP + (R)-Glycerate => D-Glycerate 2-phosphate + ADP + H+ | cytosol | 2.7.1.31 | WP_086891114 | -
Gluconokinase | ATP + D-Gluconate => 6-Phospho-D-gluconate + ADP + H+ | cytosol | 2.7.1.12 | WP_086892472 | -
Phosphogluconate dehydrogenase | 6-Phospho-D-gluconate + NADP+ => CO2 + NADPH + D-Ribulose 5-phosphate | cytosol | 1.1.1.44 | WP_086891372 | -
Ribulose 5-phosphate 3-epimerase | D-Ribulose 5-phosphate <=> D-Xylulose 5-phosphate | cytosol | 5.1.3.1 | WP_086891453 | -
6-phosphogluconolactonase | 6-phospho-D-glucono-1,5-lactone + H2O => 6-Phospho-D-gluconate + H+ | cytosol | 3.1.1.31 | WP_086891442 | -

Genes: WP_086892180, WP_086891114, WP_086891372, WP_086892472, WP_086891442, WP_086891453